Target: CCDC122
Organism: Homo sapiens
Identifier: Q5T0U0
Protein name: Coiled-coil domain-containing protein 122

Regulation collected from pathway and interaction resources:
1. E2F4 (Transcription factor E2F4) regulates transcription of CCDC122 [HTRIdb; PMID 17531812]

Intercellular roles and location: intracellular